BOP
Type: peptide

Targets:
1. integrin α4β1 [ITGA4|ITGB1] (antagonist; pKd 11.3; human; PMID 12033947)
2. integrin, alpha 9 subunit [ITGA9] (antagonist; pKd 11.5; human; PMID 12033947)